RSRC2: innate immunity interactions
Curated in InnateDB. Organism: Homo sapiens.

APP interacts with RSRC2 (physical association). protein array, PMID 21832049
Phosphorylation of RSRC2 by SRPK2 (phosphorylation reaction; SRPK2 as enzyme, RSRC2 as enzyme target). protein kinase assay, PMID 23602568
Phosphorylation of RSRC2 by SRPK1 (phosphorylation reaction; SRPK1 as enzyme, RSRC2 as enzyme target). protein kinase assay, PMID 23602568
TRIM23 interacts with RSRC2 (physical association). two hybrid, PMID 25416956